an S-lactoyl-[pyruvoyl-carrier protein] (cpd48938) in ModelSEED biochemistry

formula C17H30N3O10PR2S, charge 0; SMILES *[NH2+][C@@H](COP(=O)([O-])OCC(C)(C)[C@@H](O)C(=O)NCCC(=O)NCCSC(=O)[C@H](C)O)C(*)=O

MetaCyc S-Lactoyl-Pyruvoyl-Carrier-Proteins

Formed in:
- ATP + NADPH + Pyruvate + H+ + a holo-[pyruvoyl-carrier protein] <=> NADP + PPi + AMP + an S-lactoyl-[pyruvoyl-carrier protein] (rxn58345)
Consumed in:
- NADP + an S-lactoyl-[pyruvoyl-carrier protein] <=> NADPH + H+ + a pyruvoyl-[pyruvoyl-carrier protein] (rxn57930)
- a D-valyl-[valyl-carrier protein] + an L-valyl-[valyl-carrier protein] + a (2R)-2-hydroxy-3-methylbutanoyl-[3-methyl-2-oxobutanoyl-carrier protein] + an S-lactoyl-[pyruvoyl-carrier protein] <=> 2 H+ + a holo-[3-methyl-2-oxobutanoyl-carrier protein] + a holo-[pyruvoyl-carrier protein] + a holo-[valyl-carrier protein] + D-Hiv-D-Val-L-Lac-L-Val-[valyl-carrier protein] (rxn58841)